Pathway figure: Mechanism of Metal Homeostasis in Plants: A New View on the Synergistic Regulation Pathway of Membrane Proteins, Lipids and Metal Ions
Paper: The Mechanism of Metal Homeostasis in Plants: A New View on the Synergistic Regulation Pathway of Membrane Proteins, Lipids and Metal Ions. Danxia Wu, et al. Membranes (Basel). 2021 Dec;11(12):984. PMC8706360, F4

Caption: The signal cascade of the plant response to HMS. HMs enter the apoplast (brown arrow) through passive diffusion. The apoplast HMs transports proteins into the symplast (blue arrow) or stimulates unknown receptors to activate the MAPK and CDPK signals, thus causing nuclear transcription factor activation under HMS. In addition, the Ca activates CDPK and induces phosphorylated NADPH oxidase (RBOH) to produce O2, which is converted to H2O2 under the action of superoxide dismutase (SOD). The H2O2 enters the symbiote through aquaporins and then causes nuclear transcription factor activation in two ways. One way is unknown, and the other is to activate the MAPK pathway. The yellow star, “*”, stands for HMs interacting with cell wall polysaccharides in the CW.
